Ext1 mouse PMID:28859094
GO-CAM causal activity model. Organism: Mus musculus.
Gene products: Ext1, Fgf10

Steps, upstream to downstream:
1. activity of Ext1 [mutant phenotype: PMID 28859094]
   occurs in: lung [PMID 28859094]
   is causally upstream of or within step 2 (gene expression) [mutant phenotype: PMID 28859094]

2. gene expression
   input: Fgf10 [PMID 28859094]
   part of: lung development [PMID 28859094]

3. activity of Ext1 [mutant phenotype: PMID 28859094]
   occurs in: lung [PMID 28859094]
   is causally upstream of or within step 4 (smoothened signaling pathway) [mutant phenotype: PMID 28859094]

4. smoothened signaling pathway
   part of: lung development [PMID 28859094]

5. activity of Ext1 [mutant phenotype: PMID 28859094]
   occurs in: lung [PMID 28859094]
   is causally upstream of or within step 6 (fibroblast growth factor receptor signaling pathway) [mutant phenotype: PMID 28859094]

6. fibroblast growth factor receptor signaling pathway
   part of: lung development [PMID 28859094]

7. activity of Ext1 [mutant phenotype: PMID 28859094]
   occurs in: lung [PMID 28859094]
   is causally upstream of or within step 8 (mesenchyme development) [mutant phenotype: PMID 28859094]

8. mesenchyme development
   part of: lung development [PMID 28859094]

9. activity of Ext1 [mutant phenotype: PMID 28859094]
   occurs in: lung [PMID 28859094]
   is causally upstream of or within step 10 (epithelial tube branching involved in lung morphogenesis) [mutant phenotype: PMID 28859094]

10. epithelial tube branching involved in lung morphogenesis
   part of: lung development [PMID 28859094]